Organism: Shigella dysenteriae serotype 1 (strain Sd197)

Sub-pathway: glycerone phosphate from L-rhamnose
Step 3 of 3: Rhamnulose-1-phosphate aldolase, gene rhaD (SDY_3844), UniProt Q32A68, EC 4.1.2.19
  L-rhamnulose 1-phosphate = (S)-lactaldehyde + dihydroxyacetone phosphate [RHEA:19689]
  Cofactors: Zn(2+)
  Location: Cytoplasm
  Evidence for the pathway: by sequence model

Pathway: L-rhamnose degradation (carbohydrate degradation) in Shigella dysenteriae serotype 1 (strain Sd197).
